GATAD1: pathway-derived functional interactions
Reactome functional interaction network. Organism: Homo sapiens.

- GATAD1 is acted on by [expression control] CTCF, GABPA.